Reactions and enzymes of one metabolic pathway
1. spheroidene + reduced ferredoxin + O2 = spheroiden-2-one + oxidized ferredoxin + H2O
   enzyme: spheroidene monooxygenase (EC 1.14.15.9)
   note: natural substrates, generic, protein
   ids: KEGG R07537; MetaCyc RXN-10670; BRENDA BR49655,BS413612
2. S-adenosyl-L-methionine + demethylspheroidene = S-adenosyl-L-homocysteine + spheroidene
   enzyme: demethylspheroidene O-methyltransferase (EC 2.1.1.210)
   note: natural substrates
   ids: KEGG R07535; MetaCyc RXN-10669; BRENDA BR49682
3. Chloroxanthin + S-Adenosyl-L-methionine <=> 3,4-Dihydrospheroidene + S-Adenosyl-L-homocysteine
   enzyme:  (EC 2.1.1); demethylspheroidene O-methyltransferase (EC 2.1.1.210)
   note: crtF; natural substrates
   ids: KEGG R07533; MetaCyc RXN-10668
4. neurosporene + H2O = 1-hydroxyneurosporene
   enzyme: carotenoid 1,2-hydratase (EC 4.2.1.131)
   note: hydroxyneurosporene dehydrogenase(crtC); natural substrates
   ids: KEGG R07532; MetaCyc RXN-10665; SABIO-RK 15626; BRENDA BS417405
5. 1-hydroxyneurosporene + dioxygen + reduced two electron carrier = demethylspheroidene + H2O + oxidized electron carrier
   enzyme:  (EC 1.14.99.M7)
   note: The enzymes from Rubrivivax gelatinosus and Rhodobacter sphaeroides prefer the acyclic carotenoids (e.g. |FRAME: CPD-11463|, |FRAME: CPD-11447|) as substrates. The conversion rate for the 3,4-desaturation of the monocyclic |FRAME: CPD-11446| is lower |CITS: [10880364][9393712]|. The enzyme from the marine bacterium strain P99-3 shows high activity with the monocyclic carotenoid 1'-hydroxy-gamma-carotene |CITS: [15251462]|.; natural substrates, generic
   ids: MetaCyc RXN-10666
6. methoxyneurosporene + dioxygen + reduced two electron carrier = spheroidene + H2O + oxidized electron carrier
   enzyme:  (EC 1.14.99.M7)
   note: The enzymes from Rubrivivax gelatinosus and Rhodobacter sphaeroides prefer the acyclic carotenoids (e.g. |FRAME: CPD-11463|, |FRAME: CPD-11447|) as substrates. The conversion rate for the 3,4-desaturation of the monocyclic |FRAME: CPD-11446| is lower |CITS: [10880364][9393712]|. The enzyme from the marine bacterium strain P99-3 shows high activity with the monocyclic carotenoid 1'-hydroxy-gamma-carotene |CITS: [15251462]|.; natural substrates, generic
   ids: MetaCyc RXN-10667
Gene names in square brackets are Swiss-Prot proteins with that EC number.

Pathway: spheroidene and spheroidenone biosynthesis (MetaCyc pathway; reactions matched in BKMS-react)